Target: AXIN2
Organism: Homo sapiens
Identifier: Q9Y2T1
Protein name: Axin-2

Regulation collected from pathway and interaction resources:
1. CTNNB1 (Catenin beta-1) activates AXIN2 [ACSN, HINT, HPRD, NetPath, Wang; PMID 11955436, 11967263, 12051714, 15766563, 16039586, 16940750, 17143292, 19619488, 19751508, 22270359, 22699938, 23343194, 7542250, 8666229, 10966653, 22056988, 9566905, 9554852]
2. TCF4 (Transcription factor 4) activates AXIN2 [ACSN, Wang; PMID 11955436, 11967263, 12051714, 15766563, 16039586, 16940750, 17143292, 19619488, 19751508, 22270359, 22699938, 23343194, 7542250, 8666229]
3. LEF1 (Lymphoid enhancer-binding factor 1) activates AXIN2 [ACSN, Wang; PMID 11955436, 11967263, 12051714, 16940750, 19751508, 22270359, 7542250, 8666229]
4. TCF3 (Transcription factor E2-alpha) activates AXIN2 [ACSN, Wang; PMID 11955436, 11967263, 12051714, 16940750, 19751508, 22270359, 7542250, 8666229]
5. GSK3B (Glycogen synthase kinase-3 beta) acts on AXIN2 [HINT, HPRD, IntAct, NetPath, PhosphoPoint, Wang; PMID 29568061, 30824926, 32707033, 33961781, 10966653, 9566905, 9554852]
6. HDAC1 (Histone deacetylase 1) inhibits AXIN2 [ACSN, Wang; PMID 15576399, 17666529, 19923891, 20682799, 21734722, 22290435, 22761862]
7. PLK1 (Serine/threonine-protein kinase PLK1) activates AXIN2 [ACSN, PhosphoSite, REACH, SIGNOR, Sparser, iPTMnet; PMID 18931676, 19270156, 19622404, 19686080, 26438599, 28415805, 29716963]
8. E2F1 (Transcription factor E2F1) activates AXIN2 [ACSN, SPIKE; PMID 15572025, 15766563, 17218262, 22699938, 18319725]
9. RNF146 (E3 ubiquitin-protein ligase RNF146) inhibits AXIN2 [ACSN, SIGNOR; PMID 17825467, 19759537, 21799911, 22274711, 21478859]
10. TNKS (Poly [ADP-ribose] polymerase tankyrase-1) inhibits AXIN2 [ACSN, SIGNOR; PMID 17825467, 19759537, 21799911, 22154485]
11. TNKS2 (Poly [ADP-ribose] polymerase tankyrase-2) inhibits AXIN2 [ACSN, SIGNOR; PMID 17825467, 19759537, 21799911, 22154485]
12. CSNK1E (Casein kinase I isoform epsilon) acts on AXIN2 [CancerCellMap, Cui2007, HPRD, PhosphoPoint, Wang; PMID 12183362]
13. Signalling regulators without a cited paper, each activates AXIN2: ESR1, HNF1A, MED12, TBL1X, TBL1XR1, TCF7L1, TCF7L2, TNIK [Wang]
14. Signalling regulators without a cited paper, each inhibits AXIN2: RANBP3 [Wang]
15. CTNNB1 (Catenin beta-1) induces transcription of AXIN2 [NTNU.Curated, Pavlidis2021, TFactS; PMID 11809808, 11809809, 11940574, 12711682, 15473860, 22615875, 24447505]
16. TCF7L2 (Transcription factor 7-like 2) induces transcription of AXIN2 [HOCOMOCO, IntAct, JASPAR, KEGG, NTNU.Curated, Pavlidis2021, ReMap, TFactS, DoRothEA confidence A; PMID 11809808, 11809809, 11940574, 12711682, 15473860, 24447505]
17. CDX2 (Homeobox protein CDX-2) induces transcription of AXIN2 [ExTRI, NTNU.Curated, ReMap, TRRUST, DoRothEA confidence A; PMID 23393221, 24501326]
18. MYC (Myc proto-oncogene protein) induces transcription of AXIN2 [ExTRI, ReMap, TRRUST, DoRothEA confidence B; PMID 19149881, 24299953]
19. RUNX2 (Runt-related transcription factor 2) represses transcription of AXIN2 [ExTRI, GEREDB, NTNU.Curated; PMID 19585539, 23300083]
20. ASCL1 (Achaete-scute homolog 1) induces transcription of AXIN2 [Pavlidis2021; PMID 23707066]
21. E2F1 (Transcription factor E2F1) induces transcription of AXIN2 [PAZAR, TFactS, DoRothEA confidence A; PMID 15766563]
22. FOXP3 (Forkhead box protein P3) regulates transcription of AXIN2 [HTRIdb; PMID 20554955]
23. NFATC4 (Nuclear factor of activated T-cells, cytoplasmic 4) represses transcription of AXIN2 [GOA; PMID 21880741]
24. RUNX3 (Runt-related transcription factor 3) induces transcription of AXIN2 [ExTRI, NTNU.Curated; PMID 24447505]
25. SATB2 (DNA-binding protein SATB2) represses transcription of AXIN2 [Pavlidis2021; PMID 27784965]
26. SOX17 (Transcription factor SOX-17) represses transcription of AXIN2 [NTNU.Curated; PMID 21957254]
27. SOX4 (Transcription factor SOX-4) induces transcription of AXIN2 [TRRUST, DoRothEA confidence D; PMID 22098624]
28. WNT3A (Protein Wnt-3a) induces transcription of AXIN2 [GOA; PMID 26687115]
29. Transcription factors without a cited paper, each regulates transcription of AXIN2: ESR1 [IntAct, PAZAR, DoRothEA confidence A]; LEF1 [HOCOMOCO, KEGG, ReMap, DoRothEA confidence B]; TCF7 [ARACNe-GTEx, HOCOMOCO, KEGG, ReMap, DoRothEA confidence A]; TCF7L1 [HOCOMOCO, KEGG, DoRothEA confidence C]
30. hsa-miR-1246 targets the mRNA of AXIN2 [miRTarBase; PMID 27639189, 35216222]
31. hsa-miR-16 targets the mRNA of AXIN2 [miRTarBase; PMID 21501592, 33920233]
32. hsa-miR-103a-3p targets the mRNA of AXIN2 [miRTarBase; PMID 31650542]
33. hsa-miR-107 targets the mRNA of AXIN2 [miRTarBase; PMID 21501592]
34. hsa-miR-15b targets the mRNA of AXIN2 [miRTarBase; PMID 21501592]
35. hsa-miR-34a targets the mRNA of AXIN2 [miRTarBase, miRecords; PMID 19336450]
36. hsa-miR-34a* targets the mRNA of AXIN2 [miRTarBase; PMID 22421157]
37. hsa-miR-34b;hsa-miR-34b* targets the mRNA of AXIN2 [miRTarBase; PMID 22421157]
38. hsa-miR-34c-3p targets the mRNA of AXIN2 [miRTarBase; PMID 22421157]
39. Phosphorylation at Ser311 by PLK1 [PhosphoSite, REACH, SIGNOR, Sparser; PMID 28415805, 29716963, 26438599]
40. Binding partners, no direction known: ANKRD6 [HPRD, Lit-BM-17; PMID 12183362]; EPS8 [Cui2007, Wang]; PPP2CB [IntAct, Wang; PMID 10698523]; PPP2R5A [HuRI, Wang]; RCHY1 [Cui2007, Wang]; SMAD3 [Cui2007, HPRD, NetPath, Wang; PMID 11438668]; USP6NL [Cui2007, Wang]

Intercellular roles and location: intracellular
NetPath pathways: Transforming growth factor beta (TGF-beta) receptor; Wnt
SignaLink pathways: WNT